benzoylanthranilate biosynthesis

Organisms with evidence: Dianthus caryophyllus
Source: PlantCyc 17.0

Reaction steps:
1. anthranilate + benzoyl-CoA => N-benzoylanthranilate + coenzyme A (EC 2.3.1.144; ANTHRANILATE-N-BENZOYLTRANSFERASE-RXN)
   enzyme: anthranilate N-benzoyltransferase [Dianthus caryophyllus], encoded by HCBT1; evidence: PMID 9869425. Note: A cDNA clone was isolated from suspension-cultured carnation cells. The cDNA encoded a protein that shares identity with N-benzoyltransferases. The cDNA was recombinantly expressed in E.coli and functionally characterized and named HCBT1. It was shown that it predominantly catalyzed the conversion of anthranilate to benzoylanthranilate, which is a prescursor to dianthramides involved in phytoalexin biosynthesis.
   enzyme: anthranilate N-benzoyltransferase [Dianthus caryophyllus], encoded by HCBT2; evidence: PMID 9869425. Note: A cDNA clone was isolated from suspension-cultured carnation cells. The cDNA encoded a protein that shares identity with N-benzoyltransferases. The cDNA was recombinantly expressed in E.coli and functionally characterized and named HCBT2. It was shown that it predominantly catalyzed the conversion of anthranilate to benzoylanthranilate, which is a prescursor to dianthramides involved in phytoalexin biosynthesis.
   enzyme: anthranilate N-benzoyltransferase [Dianthus caryophyllus], encoded by HCBT3; evidence: PMID 9869425. Note: A cDNA clone was isolated from suspension-cultured carnation cells. The cDNA encoded a protein that shares identity with N-benzoyltransferases. The cDNA was recombinantly expressed in E.coli and functionally characterized and named HCBT23. It was shown that it predominantly catalyzed the conversion of anthranilate to benzoylanthranilate, which is a prescursor to dianthramides involved in phytoalexin biosynthesis.

Genes (3): HCBT1, HCBT2, HCBT3

Identifier: PWY-6323
Pathway class: Aromatic Compound Biosynthesis
Expected taxonomic range: Caryophyllaceae; Dianthus
References: PMID 9869425, 2817901, 9426598

Summary:
Dianthus caryophyllus the carnation plants are susceptible to disease by Phytophthora parasitica and Fusarium oxysporum species complex|. When cell suspensions of carnation cells were infected with the fungi, the cells accumulated anthranilic acid derivatives called phytoalexins, specifically dianthalexin and dianthramides which are nitrogen containing phytoalexins [PMID 2817901]. The resistance response is dependent on the rapid transformation of chorismate as a precursor to phytoalexins. The above pathway shows the first committed step of the production of dianthramides. The formation of dianthramide is proposed here to follow the steps of N-benzoylanthranilate via N-benzoyl-4-methoxyanthranilic acid. This route indicates that shikimate pathway could be crucial in disease response in carnation [PMID 9426598]. Carnation encodes a small family of anthranilate N-benzoyltransferase genes [PMID 9426598]. Analysis of one of the enzymes HCBT2 expression shows that several sequence motifs scattered over a wide range of the 5'-flanking region and in the exon sequence are responsible for the full elicitor regulation of the HCBT2 gene [PMID 9869425].
